Effects of hemolysis on the monocyte/macrophage compartment
Hemolysis and immune regulation. Hui Zhong, et al. Curr Opin Hematol. 2018 May;25(3):177-182. PMC6309361, F2

Effects of hemolysis on the monocyte/macrophage compartment. Heme affects phagocytic activity of macrophages and microbial clearance by directly activating the DOCT8/Cdc42 signaling pathway, and inhibiting cytoskeletal remodeling necessary for phagocytosis. In addition, heme induces monocyte differentiate into red pulp macrophages through BACH1 degradation and activation of SPIC signaling, thus restoring iron recirculation needed for replenishing red cells in hemolytic conditions. In addition, heme induces heme oxygenase 1 expression in nonclassical monocytes which in turn drive the expansion of Tregs, perhaps further contributing to impaired adaptive immune response in hemolytic conditions. Tregs, regulatory T cells. SPIC, spleen focus forming virus proviral integration-site.

Candidate Homo sapiens genes, from OCR of the figure and alias matching: CDC42, DOCK8, BACH1, SPIC
